Pathway figure: Targeting the inflammasome in Parkinson’s disease
Paper: Targeting the inflammasome in Parkinson’s disease. Qi Su, et al. Front Aging Neurosci. 2022;14:957705. PMC9596750, F1
Text mining of the figure suggests these Homo sapiens genes: NLRP3, APC, TXNIP

Caption: The strategies for inhibition of NLRP3 inflammasome activation in Parkinson’s disease (PD). The activation of NLRP3 inflammasome in microglia can be divided into the priming stage and activation stage. Various inflammatory cytokines and damage-associated or pathogen-associated molecular patterns, including fibrillar α-synuclein, can activate the NF-κB pathway to upregulate the expression of NLRP3 sensor protein, pro-IL-1β, and pro-IL-18. The inactive NLRP3 proteins then oligomerize upon activation by the various stimuli including potassium ion efflux, mitochondrial dysfunction, and related reactive oxygen species (ROS) release. These signals might be generated by, but not limited to, the phagocytosis of fibrillar α-synuclein. The activated NLRP3 proteins then trigger an assembly of apoptosis-associated speck-like protein containing a CARD (ASC), which subsequently activate pro-caspase 1. Activated caspase 1 facilitates the maturation of pro-cytokines, leading to pro-inflammatory cytokine release. The released cytokines as well as fibrillar α-synuclein directly exocytosed by the microglia promotes neuronal death, leading to the release of more fibrillar α-synuclein, thus amplifying microglial activation and neuroinflammation. Potential target sites of NLRP3 activation in microglia include: ➀ targeting the NF-κB priming pathway to prevent the upregulation of NLRP3 and cytokines, however, this might be highly non-specific; ➁ directly targeting the inflammasome components and preventing its activation; ➂ targeting the downstream inflammasome effectors. The specific NLRP3 inhibitors mentioned in this work are indicated in red. **Anakinra and rilonacept indirectly inhibit IL-1β by binding to IL-1 receptors and serving as a decoy receptor for IL-1β, respectively.
